4-(4-((glucopyranosyl)thiomethyl)-5-iodo-1-H-1,2,3-triazol-1-yl)benzenesulfonamide
Homo sapiens, Comparative Toxicogenomics Database, MeSH C568518

4-(4-((glucopyranosyl)thiomethyl)-5-iodo-1-H-1,2,3-triazol-1-yl)benzenesulfonamide results in decreased activity of protein:
- CA12, CA2, CA9 (PMID 21851094)

Effects on cell and tissue processes:
- 4-(4-((glucopyranosyl)thiomethyl)-5-iodo-1-H-1,2,3-triazol-1-yl)benzenesulfonamide inhibits the reaction [CA9 protein results in increased cell population proliferation], in Fibroblasts (PMID 21851094)
